SFPQP1 (Homo sapiens): relations recorded in Comparative Toxicogenomics Database

SFPQP1 is affected by N-methyl-4-phenylpyridinium [PMID 24810058].